Relations of Homo sapiens BHLHE41 in Comparative Toxicogenomics Database, through Pathway Commons
Gene-to-gene relations here were derived automatically, often by joining two papers through a shared chemical. They need not mean that one gene acts on the other.

BHLHE41 has its expression controlled by NOG [PMID 27188386]; TGFB1 [PMID 30165855].
BHLHE41 is affected by 17beta-estradiol [PMID 17404688, 20660070, 30165855, 31614463]; 2,2',4,4'-Tetrabromodiphenyl ether [PMID 19095052]; 3,3',4,4',5-pentachlorobiphenyl [PMID 23146750, 23196670]; 4,4'-sulfonyldiphenol [PMID 30616060, 33297965]; Delta(9)-tetrahydrocannabinol [PMID 29691375]; FR900359 [PMID 37730182]; N(alpha)-methyl-L-tryptophan [PMID 31054353]; O-methyleugenol [PMID 32234424]; S-(1,2-dichlorovinyl)-L-cysteine [PMID 35811015]; aflatoxin B1 [PMID 27153756]; aldehyde [PMID 25014914]; all-trans-retinoic acid [PMID 33167477]; aristolochic acid A [PMID 33212167]; benzo[a]pyrene [PMID 32234424]; butanal [PMID 26079696]; cadmium atom [PMID 35301059]; cannabidiolic acid [PMID 25242400]; cisplatin [PMID 21791302, 22023808, 27392435]; crocidolite asbestos [PMID 24160326]; dimethylarsinous acid [PMID 23876855]; dioxygen [PMID 24236059, 24403227, 30381462]; dorsomorphin [PMID 27188386]; doxorubicin [PMID 29803840]; ethanol [PMID 23378141]; folic acid [PMID 23378141].
BHLHE41 is affected by lipopolysaccharide [PMID 35811015]; methylmercury chloride [PMID 28001369]; nickel atom [PMID 24768652]; panobinostat [PMID 21791302]; paracetamol [PMID 29067470]; pentanal [PMID 26079696]; phenobarbital [PMID 19159669]; phenylmercury acetate [PMID 26272509, 27188386]; progesterone [PMID 17404688, 20660070]; propanal [PMID 26079696]; silicon dioxide [PMID 22300531, 22431001, 25351596, 25895662, 29203145]; sodium arsenite [PMID 34032870]; sunitinib [PMID 31533062]; vorinostat [PMID 27188386].